Curated chemical-gene interactions, Comparative Toxicogenomics Database
Organism: Rattus norvegicus

The compound results in increased activity of protein:
- Adrb2 (PMID 19363516)
- Nmur2 (PMID 24598981)

Interactions in context:
- [Quinidine analog results in decreased activity of SLC22A1 protein] which results in decreased import of the compound (PMID 21140131)
- [Corticosterone results in decreased activity of SLC22A3 protein] which results in decreased import of the compound (PMID 21140131)

Effects on cell and tissue processes:
- Prazosin inhibits the reaction [the compound results in increased cAMP biosynthetic process], in Liver (PMID 24287564)
- Prazosin inhibits the reaction [[the compound results in increased cAMP biosynthetic process] which results in increased secretion of Cyclic AMP], in Liver (PMID 24287564)
- Propranolol inhibits the reaction [the compound results in increased cAMP biosynthetic process], in Liver (PMID 24287564)
- Propranolol inhibits the reaction [[the compound results in increased cAMP biosynthetic process] which results in increased secretion of Cyclic AMP], in Liver (PMID 24287564)
- the compound results in increased cAMP biosynthetic process, in Liver (PMID 24287564)
- [the compound results in increased cAMP biosynthetic process] which results in increased secretion of Cyclic AMP, in Liver (PMID 24287564)
- Yohimbine inhibits the reaction [the compound results in increased cAMP biosynthetic process], in Liver (PMID 24287564)
- Yohimbine inhibits the reaction [[the compound results in increased cAMP biosynthetic process] which results in increased secretion of Cyclic AMP], in Liver (PMID 24287564)
- Bupranolol inhibits the reaction [the compound results in increased lipid catabolic process], in Adipocytes, White (PMID 10344530)
- CGP 20712A inhibits the reaction [the compound results in increased lipid catabolic process], in Adipocytes, White (PMID 10344530)
- ICI 118551 inhibits the reaction [the compound results in increased lipid catabolic process], in Adipocytes, White (PMID 10344530)
- the compound results in increased lipid catabolic process, in Adipocytes, White (PMID 10344530)
- the compound affects NADH oxidation, in Liver (PMID 24287564)
- 3-(2-ethylphenoxy)-1-(1,2,3,4-tetrahydronaphth-1-ylamino)-2-propanol oxalate inhibits the reaction [the compound results in increased positive regulation of blood pressure], in Liver, Portal System (PMID 24287564)
- Prazosin inhibits the reaction [the compound results in increased positive regulation of blood pressure], in Liver, Portal System (PMID 24287564)
- the compound results in increased positive regulation of blood pressure, in Liver, Portal System (PMID 24287564)
- Yohimbine inhibits the reaction [the compound results in increased positive regulation of blood pressure], in Liver, Portal System (PMID 24287564)
- the compound inhibits the reaction [[Lactic Acid results in increased positive regulation of gluconeogenesis] which results in increased secretion of Pyruvic Acid], in Liver (PMID 24287564)
- the compound promotes the reaction [Lactic Acid results in increased positive regulation of gluconeogenesis], in Liver (PMID 24287564)
- the compound promotes the reaction [[Lactic Acid results in increased positive regulation of gluconeogenesis] which results in increased secretion of Glucose], in Liver (PMID 24287564)
- Calcium deficiency inhibits the reaction [the compound results in increased positive regulation of glucose catabolic process to lactate via pyruvate], in Liver (PMID 24287564)
- Calcium deficiency inhibits the reaction [[the compound results in increased positive regulation of glucose catabolic process to lactate via pyruvate] which results in decreased secretion of Pyruvic Acid], in Liver (PMID 24287564)
- Calcium deficiency inhibits the reaction [[the compound results in increased positive regulation of glucose catabolic process to lactate via pyruvate] which results in increased secretion of Lactic Acid], in Liver (PMID 24287564)
- Prazosin inhibits the reaction [the compound results in increased positive regulation of glucose catabolic process to lactate via pyruvate], in Liver (PMID 24287564)
- Prazosin inhibits the reaction [[the compound results in increased positive regulation of glucose catabolic process to lactate via pyruvate] which results in increased secretion of Lactic Acid], in Liver (PMID 24287564)
- Propranolol inhibits the reaction [the compound results in increased positive regulation of glucose catabolic process to lactate via pyruvate], in Liver (PMID 24287564)
- Propranolol inhibits the reaction [[the compound results in increased positive regulation of glucose catabolic process to lactate via pyruvate] which results in decreased secretion of Pyruvic Acid], in Liver (PMID 24287564)
- Propranolol inhibits the reaction [[the compound results in increased positive regulation of glucose catabolic process to lactate via pyruvate] which results in increased secretion of Lactic Acid], in Liver (PMID 24287564)
- the compound results in increased positive regulation of glucose catabolic process to lactate via pyruvate, in Liver (PMID 24287564)
- [the compound results in increased positive regulation of glucose catabolic process to lactate via pyruvate] which results in decreased secretion of Pyruvic Acid, in Liver (PMID 24287564)
- [the compound results in increased positive regulation of glucose catabolic process to lactate via pyruvate] which results in increased secretion of Lactic Acid, in Liver (PMID 24287564)
- Yohimbine inhibits the reaction [the compound results in increased positive regulation of glucose catabolic process to lactate via pyruvate], in Liver (PMID 24287564)
- Yohimbine inhibits the reaction [[the compound results in increased positive regulation of glucose catabolic process to lactate via pyruvate] which results in increased secretion of Lactic Acid], in Liver (PMID 24287564)
- Calcium deficiency inhibits the reaction [the compound results in increased positive regulation of glycogen catabolic process], in Liver (PMID 24287564)
- Calcium deficiency inhibits the reaction [[the compound results in increased positive regulation of glycogen catabolic process] which results in increased secretion of Glucose], in Liver (PMID 24287564)
- Prazosin inhibits the reaction [the compound results in increased positive regulation of glycogen catabolic process], in Liver (PMID 24287564)
- Prazosin inhibits the reaction [[the compound results in increased positive regulation of glycogen catabolic process] which results in increased secretion of Glucose], in Liver (PMID 24287564)
- Propranolol inhibits the reaction [the compound results in increased positive regulation of glycogen catabolic process], in Liver (PMID 24287564)
- Propranolol inhibits the reaction [[the compound results in increased positive regulation of glycogen catabolic process] which results in increased secretion of Glucose], in Liver (PMID 24287564)
- the compound results in increased positive regulation of glycogen catabolic process, in Liver (PMID 24287564)
- [the compound results in increased positive regulation of glycogen catabolic process] which results in increased secretion of Glucose, in Liver (PMID 24287564)
- Yohimbine inhibits the reaction [the compound results in increased positive regulation of glycogen catabolic process], in Liver (PMID 24287564)
- Yohimbine inhibits the reaction [[the compound results in increased positive regulation of glycogen catabolic process] which results in increased secretion of Glucose], in Liver (PMID 24287564)
- Calcium deficiency inhibits the reaction [the compound results in increased positive regulation of oxygen metabolic process], in Liver (PMID 24287564)
- Calcium deficiency inhibits the reaction [[the compound results in increased positive regulation of oxygen metabolic process] which results in increased uptake of Oxygen], in Liver (PMID 24287564)
- Prazosin inhibits the reaction [the compound results in increased positive regulation of oxygen metabolic process], in Liver (PMID 24287564)
- Prazosin inhibits the reaction [[the compound results in increased positive regulation of oxygen metabolic process] which results in increased uptake of Oxygen], in Liver (PMID 24287564)
- the compound promotes the reaction [Lactic Acid results in increased positive regulation of oxygen metabolic process], in Liver (PMID 24287564)
- the compound promotes the reaction [[Lactic Acid results in increased positive regulation of oxygen metabolic process] which results in increased uptake of Oxygen], in Liver (PMID 24287564)
- the compound results in increased positive regulation of oxygen metabolic process, in Liver (PMID 24287564)
- [the compound results in increased positive regulation of oxygen metabolic process] which results in increased uptake of Oxygen, in Liver (PMID 24287564)
- Yohimbine inhibits the reaction [the compound results in increased positive regulation of oxygen metabolic process], in Liver (PMID 24287564)
- Yohimbine inhibits the reaction [[the compound results in increased positive regulation of oxygen metabolic process] which results in increased uptake of Oxygen], in Liver (PMID 24287564)
- Prazosin inhibits the reaction [the compound results in increased positive regulation of release of sequestered calcium ion into cytosol], in Liver (PMID 24287564)
- Prazosin inhibits the reaction [[the compound results in increased positive regulation of release of sequestered calcium ion into cytosol] which results in increased secretion of Calcium], in Liver (PMID 24287564)
- Propranolol inhibits the reaction [the compound results in increased positive regulation of release of sequestered calcium ion into cytosol], in Liver (PMID 24287564)
- Propranolol inhibits the reaction [[the compound results in increased positive regulation of release of sequestered calcium ion into cytosol] which results in increased secretion of Calcium], in Liver (PMID 24287564)
- the compound results in increased positive regulation of release of sequestered calcium ion into cytosol, in Liver (PMID 24287564)
- [the compound results in increased positive regulation of release of sequestered calcium ion into cytosol] which results in increased secretion of Calcium, in Liver (PMID 24287564)
- Yohimbine inhibits the reaction [the compound results in increased positive regulation of release of sequestered calcium ion into cytosol], in Liver (PMID 24287564)
- Yohimbine inhibits the reaction [[the compound results in increased positive regulation of release of sequestered calcium ion into cytosol] which results in increased secretion of Calcium], in Liver (PMID 24287564)
- BRL 15572 inhibits the reaction [the compound results in increased positive regulation of vasoconstriction], in Aorta (PMID 19721332)
- Ketanserin inhibits the reaction [the compound results in increased positive regulation of vasoconstriction], in Aorta (PMID 19721332)
- Prazosin inhibits the reaction [the compound results in increased positive regulation of vasoconstriction], in Aorta (PMID 19721332)
- the compound results in increased positive regulation of vasoconstriction, in Aorta (PMID 19182382, 19721332)

Compound: Synephrine (MeSH D013578)
